nephrocystin-3
KEGG ortholog K19360
Symbol: NPHP3

Diseases
* Meckel syndrome (H00261)
* Nephronophthisis (H00537)
* Renal-hepatic-pancreatic dysplasia (H00543)

Functional classification
* KEGG Orthology (KO) > Brite Hierarchies > Protein families: signaling and cellular processes > Cilium and associated proteins
* Cilium and associated proteins > Primary cilia and associated proteins > Nephronophthisis-related proteins

Genes in model organisms
* Homo sapiens (human): NPHP3
* Mus musculus (house mouse): Nphp3
* Rattus norvegicus (rat): Nphp3
* Danio rerio (zebrafish): nphp3

References
* Bergmann C et al. Loss of nephrocystin-3 function can cause embryonic lethality, Meckel-Gruber-like syndrome, situs inversus, and renal-hepatic-pancreatic dysplasia. Am J Hum Genet 82:959-70 (2008) doi:10.1016/j.ajhg.2008.02.017
